MNXR189106: MNXR84838

Reaction: succinyl-CoA + CO2 + 2 a reduced ferredoxin [iron-sulfur] cluster + H(+) = 2-oxoglutarate + 2 an oxidized ferredoxin [iron-sulfur] cluster + CoA
Mass and charge balanced.
EC numbers: 1.2.7.11 (2-oxoacid oxidoreductase (ferredoxin)); 1.2.7.3 (2-oxoglutarate synthase)

The same reaction in each source database:
- BiGG KGD2 (MNXR84838): 2-Oxoglutarate + Coenzyme A + 2 Oxidized ferredoxin = CO2 CO2 + H+ + Succinyl-CoA + 2 Reduced ferredoxin
- KEGG R01197 (2-oxoglutarate:ferredoxin oxidoreductase (decarboxylating)): 2 Reduced ferredoxin + Succinyl-CoA + CO2 + 2 H+ <=> 2 Oxidized ferredoxin + 2-Oxoglutarate + CoA
- MetaCyc 2-OXOGLUTARATE-SYNTHASE-RXN: 2-oxoglutarate + coenzyme A + 2 an oxidized ferredoxin [iron-sulfur] cluster <=> succinyl-CoA + CO2 + 2 a reduced ferredoxin [iron-sulfur] cluster + H+
- ModelSEED rxn14048 (2-oxoglutarate:ferredoxin oxidoreductase (decarboxylating); R01197): CO2 + H+ + Succinyl-CoA + 2 Reducedferredoxin = CoA + 2-Oxoglutarate + 2 Oxidizedferredoxin
